Holistic and sustainable approach linked to drought tolerance of Mediterranean crops
A holistic and sustainable approach linked to drought tolerance of Mediterranean crops. Maurizio Trovato, et al. Front Plant Sci. 2023;14:1167376. PMC10308116, F2

ABA-mediated signaling pathway during normal and drought stress conditions. Under normal conditions, ABA content is low, and SnRK2 protein kinase activity is inhibited by PP2C phosphatases. Under drought stress, the cellular ABA level increases, and ABA then binds to PYR/PYL/RCARs, which in turn bind and inactivate PP2Cs. The SnRK2s autoactivate when they dissociate from PP2Cs. Activated SnRK2s phosphorylate downstream targets and trigger ABA-induced physiological and molecular responses.
